Benzoylformate (cpd01447) in ModelSEED biochemistry

formula C8H5O3, charge -1, mass 149.0; SMILES O=C([O-])C(=O)c1ccccc1; InChIKey FAQJJMHZNSSFSM-UHFFFAOYSA-M

Synonyms: 2-Oxo-2-phenylacetate; 2-oxo-2-phenylacetate; Benzoylformic acid; Phenylglyoxylate; Phenylglyoxylic acid; alpha-Oxo-benzeneacetic acid; benzoylformic acid; benzoylformic acid anion

KEGG C02137; MetaCyc PHENYLGLYOXYLATE; ChEBI 36656

Formed in:
- NAD + (R)-Mandelate <=> NADH + H+ + Benzoylformate (rxn02687, EC 1.1.1.379, 1.2.1.-)
- NAD + (S)-Mandelate <=> NADH + H+ + Benzoylformate (rxn02689, EC 1.1.1.-)
- H2O + Phenylglyoxylyl-CoA => CoA + H+ + Benzoylformate (rxn05047, EC 3.1.2.25)
- (S)-Mandelate + A <=> Benzoylformate + AH2 (rxn06486, EC 1.1.99.31)
- FMN + (S)-Mandelate <=> FMNH2 + Benzoylformate (rxn07479, EC 1.1.99.31)
- (S)-Mandelate + Acceptor <=> Benzoylformate + Donor-H2 (rxn20168, EC 1.1.99.31)
- 2 H2O + Phenylacetyl-CoA + Acceptor <=> CoA + 3 H+ + Benzoylformate + Donor-H2 (rxn20531, EC 1.17.99.-)
- H2O + phenylglyoxylyl-CoA => CoA + H+ + Benzoylformate (rxn48979)
- (S)-Mandelate + Sulfur-Acceptors <=> 2 H+ + Benzoylformate + Donor-H2 (rxn49010)
- O2 + mandelate => H2O2 + Benzoylformate (rxn56634)
- 2-Oxoglutarate + L-Phenylglycine <=> L-Glutamate + Benzoylformate (rxn60335)
Consumed in:
- H+ + Benzoylformate => CO2 + Benzaldehyde (rxn01294, EC 4.1.1.7)
- NAD + CoA + Benzoylformate <=> NADH + CO2 + Benzoyl-CoA (rxn01772, EC 1.2.1.58)
- CoA + H+ + Benzoylformate + Acceptor <=> CO2 + Benzoyl-CoA + Donor-H2 (rxn20534, EC 1.2.-.-)